Heme O biosynthesis in Nitrosospira multiformis (strain ATCC 25196 / NCIMB 11849 / C 71)

Class: Porphyrin-containing compound metabolism

Sub-pathway: heme O from protoheme
Step 1 of 1: Protoheme IX farnesyltransferase, gene ctaB (Nmul_A0191), UniProt Q2YCM2, EC 2.5.1.141
  heme b + (2E,6E)-farnesyl diphosphate + H2O = Fe(II)-heme o + diphosphate [RHEA:28070]
  Location: Cell inner membrane; Multi-pass membrane protein
  Function: Converts heme B (protoheme IX) to heme O by substitution of the vinyl group on carbon 2 of heme B porphyrin ring with a hydroxyethyl farnesyl side group.
  Evidence for the pathway: by sequence model
